Organism: Pseudomonas aeruginosa PAO1
Source: PAMDB

## Proteins
Ubiquinone/menaquinone biosynthesis methyltransferase ubiE (ubiE, PA5063)

## Metabolites
Hydrogen ion; S-Adenosylmethionine; S-Adenosylhomocysteine; Menaquinol 8; 2-Demethylmenaquinol 8

Pathway: menaquinol-8 biosynthesis (MENAQUINONESYN-PWY)